Organism: Mus musculus

Receptors in cell-cell communication lists:
- Cd47 (Leukocyte surface antigen CD47): listed by CellChatDB v2; SIRP signalling; cell-cell contact; PMID 15294972

Ligand: Sirpb1b